Pyruvate fermentation in Staphylococcus aureus (strain USA300)

Class: Fermentation

Sub-pathway: formate from pyruvate
Step 1 of 1: Formate acetyltransferase, gene pflB (SAUSA300_0220), UniProt Q2FK44, EC 2.3.1.54
  formate + acetyl-CoA = pyruvate + CoA [RHEA:11844]
  Location: Cytoplasm
  Function: Catalyzes the conversion of pyruvate to formate and acetyl-CoA.
